ubiquinone biosynthetic process (Dmel)
GO-CAM causal activity model. Organism: Drosophila melanogaster.

Activities:
1. ferredoxin-NADP+ reductase activity, enabled by dare [PMID 10498693]
   Fdx1 + NADPH(4-) => Fdx1 + NADP(3-) [PMID 10498693]
   occurs in: mitochondrial matrix [PMID 29491838]
   part of: ubiquinone biosynthetic process [GO_REF:0000024]
   provides input for step 11 (Coq6 2-methoxy-6-polyprenolphenol 4-hydroxylase activity) [PMID 10498693]; step 5 (Coq6 4-hydroxy-3-all-trans-polyprenylbenzoate oxygenase activity) [PMID 10498693]
2. (2E,6E)-farnesyl diphosphate synthase activity, enabled by Fpps [PMID 17916506]
   isopentenyl diphosphate(3-) (located in mitochondrial matrix) + geranyl diphosphate(3-) => 2-trans,6-trans-farnesyl diphosphate(3-) [PMID 17916506]
   occurs in: mitochondrial matrix [PMID 17198737]
   part of: trans, trans-farnesyl diphosphate biosynthetic process [PMID 17916506]
3. prenyl diphosphate synthase activity, enabled by heterotetrameric polyprenyl diphosphate synthase complex (made of Pdss2, qless) [PMID 39864756]
   isopentenyl diphosphate(3-) + 2-trans,6-trans-farnesyl diphosphate(3-) => all-trans-polyprenyl diphosphate(3-) [PMID 39864756]
   occurs in: mitochondrial inner membrane [PMID 25126050]
   part of: ubiquinone biosynthetic process [PMID 39864756]
4. 4-hydroxybenzoate polyprenyltransferase activity, enabled by Coq2 [GO_REF:0000024]
   4-hydroxybenzoate + all-trans-polyprenyl diphosphate(3-) => 4-hydroxy-3-polyprenylbenzoate [FB:FBrf0255270, GO_REF:0000024, GO_REF:0000033, PMID 25126050]
   occurs in: mitochondrial inner membrane [GO_REF:0000024]
   part of: ubiquinone biosynthetic process [PMID 25126050]
5. 4-hydroxy-3-all-trans-polyprenylbenzoate oxygenase activity, enabled by Coq6 [GO_REF:0000024]
   Fdx1 + 4-hydroxy-3-polyprenylbenzoate => 4-hydroxy-3-polyprenylbenzoate + Fdx1 [GO_REF:0000002, GO_REF:0000024]
   occurs in: mitochondrial inner membrane [GO_REF:0000024]
   part of: ubiquinone biosynthetic process [GO_REF:0000024]
6. protein serine/threonine phosphatase activity, enabled by CG12091 [GO_REF:0000024]
   input: Coq7 [PMID 30267671]
   occurs in: mitochondrion [GO_REF:0000024]
   part of: positive regulation of ubiquinone biosynthetic process [PMID 30267671]
   directly positively regulates (+) step 14 (Coq7 3-demethoxyubiquinone 3-hydroxylase (NADH) activity)
7. activity of Coq9 [GO_REF:0000033]
   occurs in: mitochondrial inner membrane [GO_REF:0000024]
   part of: ubiquinone biosynthetic process [PMID 39864756]
   directly positively regulates (+) step 14 (Coq7 3-demethoxyubiquinone 3-hydroxylase (NADH) activity)
8. protein kinase activity, enabled by Coq8 [PMID 25126050]
   occurs in: extrinsic component of mitochondrial inner membrane [GO_REF:0000024]
   part of: ubiquinone biosynthetic process [GO_REF:0000024]
   directly positively regulates (+) step 9 (Coq3 polyprenyldihydroxybenzoate methyltransferase activity)
9. polyprenyldihydroxybenzoate methyltransferase activity, enabled by Coq3 [PMID 25126050]
   4-hydroxy-3-polyprenylbenzoate => 3-methoxy-4-hydroxy-5-all-trans-polyprenylbenzoate [PMID 25126050]
   occurs in: extrinsic component of mitochondrial inner membrane [PMID 25126050]
   part of: ubiquinone biosynthetic process [PMID 25126050]
10. 4-hydroxy-3-methoxy-5-polyprenylbenzoate decarboxylase activity, enabled by Coq4 [GO_REF:0000024]
   3-methoxy-4-hydroxy-5-all-trans-polyprenylbenzoate => 2-methoxy-6-(all-trans-polyprenyl)phenol [FB:FBrf0255270, GO_REF:0000024]
   occurs in: mitochondrial inner membrane [GO_REF:0000024]
   part of: ubiquinone biosynthetic process [GO_REF:0000024]
11. 2-methoxy-6-polyprenolphenol 4-hydroxylase activity, enabled by Coq6 [GO_REF:0000024]
   2-methoxy-6-(all-trans-polyprenyl)phenol + Fdx1 => 2-methoxy-6-all-trans-polyprenylhydroquinone + Fdx1 [FB:FBrf0255270, GO_REF:0000024]
   occurs in: mitochondrial inner membrane [GO_REF:0000024]
   part of: ubiquinone biosynthetic process [GO_REF:0000024]
12. 2-methoxy-6-polyprenyl-1,4-benzoquinol methyltransferase activity, enabled by Coq5 [PMID 25126050]
   2-methoxy-6-all-trans-polyprenylhydroquinone => 2-methoxy-5-methyl-6-all-trans-polyprenylhydroquinone [GO_REF:0000024, PMID 25126050]
   occurs in: extrinsic component of mitochondrial inner membrane [PMID 25126050]
   part of: ubiquinone biosynthetic process [PMID 25126050]
13. monooxygenase activity, enabled by protein [PMID 38425362]
   2-methoxy-5-methyl-6-all-trans-polyprenylhydroquinone => 2-methoxy-5-methyl-6-all-trans-polyprenylbenzoquinone [PMID 38425362]
   occurs in: extrinsic component of mitochondrial inner membrane [PMID 38425362]
   part of: ubiquinone metabolic process [PMID 38425362]
14. 3-demethoxyubiquinone 3-hydroxylase (NADH) activity, enabled by Coq7 [GO_REF:0000024]
   2-methoxy-5-methyl-6-all-trans-polyprenylbenzoquinone => 3-demethylubiquinol [FB:FBrf0255270, GO_REF:0000024, PMID 25126050]
   occurs in: extrinsic component of mitochondrial inner membrane [GO_REF:0000024]
   part of: ubiquinone biosynthetic process [PMID 25126050]
15. protein kinase activity, enabled by Coq8 [PMID 25126050]
   occurs in: extrinsic component of mitochondrial inner membrane [GO_REF:0000024]
   part of: ubiquinone biosynthetic process [GO_REF:0000024]
   directly positively regulates (+) step 17 (Coq3 3-demethylubiquinol 3-O-methyltransferase activity)
16. NADPH dehydrogenase (quinone) activity, enabled by Rtn4ip1 [PMID 37884807]
   occurs in: mitochondrion [PMID 37884807]
   part of: ubiquinone biosynthetic process [PMID 37884807]
   provides input for step 17 (Coq3 3-demethylubiquinol 3-O-methyltransferase activity) [PMID 37884807]
17. 3-demethylubiquinol 3-O-methyltransferase activity, enabled by Coq3 [PMID 25126050]
   3-demethylubiquinol => ubiquinones (located in matrix side of mitochondrial inner membrane) [PMID 25126050]
   occurs in: extrinsic component of mitochondrial inner membrane [GO_REF:0000024]
   part of: ubiquinone biosynthetic process [PMID 25126050]
18. molecular carrier activity, enabled by Coq10 [GO_REF:0000002]
   input: ubiquinones (located in matrix side of mitochondrial inner membrane) [PMID 25126050]
   occurs in: mitochondrial inner membrane [GO_REF:0000024]
   part of: ubiquinone biosynthetic process [GO_REF:0000024]

Gene products: CG12091, Coq10, Coq2, Coq3, Coq4, Coq5, Coq6, Coq7, Coq8, Coq9, Fdx1, Fpps, Pdss2, Rtn4ip1, dare, qless